Regulatory roles and mechanisms of the transcription factor FOXF2 in human diseases
The regulatory roles and mechanisms of the transcription factor FOXF2 in human diseases. Qiong Wu, et al. PeerJ. 2021;9:e10845. PMC7934645, F1

MAZ, SP1 and Hh pathway-induced FOXF2 expression promote proliferation of BLBC. FOXF2 transcriptionally activates EMT-TFs (Snail, Twist, and Zeb1/2) and mesenchymal markers (Vimentin) to promote EMT in NSCLC. FOXF2 can stimulate the activation of related bone genes and reprogram cancer cells into a bone-like cell mediating EOM by activating the BMP4 / SMAD1 signaling pathway.

Automatic matches of the figure's words to Homo sapiens gene names (unchecked): MAZ, SP1, FOXF2, SMAD1, BMP4, ZEB2, ZEB1, PTEN, H19
Automatic matches of the figure's words to Mus musculus gene names (unchecked): Maz, Sp1, Foxf2, Smad1, Bmp4, Zeb2, Zeb1, Pten, H19
